Immunity in Drosophila melanogaster — from microbial recognition to whole- organism physiology
Immunity in Drosophila melanogaster — from microbial recognition to whole- organism physiology. Nicolas Buchon, et al. Nat Rev Immunol. 2014 Dec;14(12):796-810. PMC6190593, F2

Two classical signalling pathways control inducible immune responses to bacteria and fungi in D. melanogaster: the Toll pathway and the immune deficiency (Imd) pathway. The Toll pathway is active in the fat body and, together with the Imd pathway, controls the systemic production of antimicrobial peptides (AMPs). The Imd pathway is also active in barrier epithelial surfaces including the gut, and functions in antimicrobial responses together with reactive oxygen species (ROS)‑generating enzymes, such as dual oxidase (Duox). These pathways are activated in response to the detection of microbial cell wall components. Peptidoglycan recognition protein LC (PGRP‑LC) and PGRP‑LE recognize the diaminopimelic acid (DAP)‑type peptidoglycan from Gram‑negative bacteria and certain Gram‑positive bacteria, and activate the Imd pathway. PGRP‑SA and Gram‑negative bacteria‑binding protein 1 (GNBP1) recognize the lysine‑type peptidoglycan of Gram‑positive bacteria, and GNBP3 recognizes the β‑glucans of yeasts and fungi to activate Toll signalling. In addition, the Toll pathway can be activated through the sensing of danger signals — including microbial proteases — or abnormal cell death, triggering the maturation of the protease Persephone. In all variations of the Toll pathway, immune recognition activates a proteolytic cascade that culminates in the maturation of the cytokine Spätzle, which is mediated by the protease Spätzle‑processing enzyme (SPE). Toll activation ultimately leads to the nuclear translocation of the nuclear factor‑κB (NF‑κB) transcription factor Dif, to induce the expression of AMP genes such as Drosomycin, as well as other target genes. Activation of the Imd pathway leads to the nuclear translocation of the NF‑κB transcription factor Relish to activate the expression of AMP genes such as Diptericin. ROS also have important roles in antimicrobial defence and Duox activity is triggered by the recognition of uracil, which is a pathogen‑derived small molecule that activates an unidentified G protein‑coupled receptor (GPCR) and promotes the release of calcium from the endoplasmic reticulum (ER). In addition, both the Imd pathway and GPCR signalling, through a phospholipase Cβ (PLCβ)‑dependent pathway, lead to the activation of a Mekk1–p38 mitogen‑activated protein kinase (p38 MAPK) axis that promotes the sustained expression of Duox upon infection. Atf2, activating transcription factor 2; Dredd, death‑related ced‑3/Nedd2‑ like caspase; Fadd, FAS‑associated death domain orthologue; Gαq, G protein αq‑subunit; IKK, inhibitor of NF‑κB kinase (also known as Ird5); MKK3, MAPK kinase 3 (also known as Licorne); modSP, modular serine protease; Tak1, TGFβ‑activated kinase 1.

Possible Homo sapiens genes, matched automatically to the figure's text: GAA, MYD88, FADD, ATF2
